Ioxitalamic acid (INN)
KEGG drug D07418

## Properties
- Formula: C12H11I3N2O5
- Exact mass: 643.7802
- Mol weight: 643.94

## Efficacy
- Diagnostic aid (contrast medium)

## Classification
- Anatomical Therapeutic Chemical (ATC) classification > V VARIOUS > V08 CONTRAST MEDIA > V08A X-RAY CONTRAST MEDIA, IODINATED > V08AA Watersoluble, nephrotropic, high osmolar X-ray contrast media > V08AA05 Ioxitalamic acid

## Comment
- ATC code: V08AA05
- Chemical structure group: DG01176

## Cross-references
- CAS: 28179-44-4
- PubChem: 51091753
- LigandBox: D07418
- NIKKAJI: J21.640B
